Reactions and enzymes of one metabolic pathway
- no enzyme assigned; deoxyhypusine synthase (EC 2.5.1.46) [Homo sapiens DHPS; Mus musculus Dhps; Saccharomyces cerevisiae S288C DYS1; Arabidopsis thaliana DHS]: spermidine + NAD+ = dehydrospermidine + NADH
   note: the first step of multi-step reaction (see R05329, R07477+R07479+R07480+R07478)   subsequently R07479; natural substrates, multi-step reaction
   ids: KEGG R07477; MetaCyc RXN-13414; BRENDA BR50491
- deoxyhypusine synthase (EC 2.5.1.46) [Homo sapiens DHPS; Mus musculus Dhps; Saccharomyces cerevisiae S288C DYS1; Arabidopsis thaliana DHS]; no enzyme assigned: N-(4-aminobutylidene)-[eIF5A-precursor]-lysine + NADH + H+ = [eIF5A-precursor]-deoxyhypusine + NAD+
   note: the last step of multi-step reaction (see R05329, R07477+R07479+R07480+R07478)   following after R07480; natural substrates, multi-step reaction
   ids: KEGG R07478; MetaCyc RXN-13417; BRENDA BR50494
- deoxyhypusine monooxygenase (EC 1.14.99.29) [Homo sapiens DOHH; Mus musculus Dohh; Saccharomyces cerevisiae S288C LIA1; Arabidopsis thaliana At3g58180]: [eIF5A-precursor]-deoxyhypusine + dioxygen + reduced two electron carrier = [eIF5A]-hypusine + H2O + oxidized electron carrier
   note: natural substrates, generic
   ids: MetaCyc DEOXYHYPUSINE-MONOOXYGENASE-RXN
- no enzyme assigned: (E)-(4-aminobutylidene)(3-aminopropyl)amine + [deoxyhypusine synthase]-L-lysine = [deoxyhypusine synthase]-N-(4-aminobutylidene)-lysine + propane-1,3-diamine
   note: natural substrates, protein
   ids: MetaCyc RXN-13415
- no enzyme assigned: [deoxyhypusine synthase]-N-(4-aminobutylidene)-lysine + [eIF5A-precursor]-lysine = [eIF5A-precursor]-N-(4-aminobutylidene)-lysine + [deoxyhypusine synthase]-L-lysine + H+
   note: natural substrates, protein
   ids: MetaCyc RXN-13416
Gene names in square brackets are Swiss-Prot proteins with that EC number.

Pathway: hypusine biosynthesis (MetaCyc pathway; reactions matched in BKMS-react)